NPPB (Homo sapiens): relations recorded in Comparative Toxicogenomics Database
Pathway Commons computed the links between genes from records about chemicals. Many just mean that two genes share a chemical or a treatment in the cited papers.

NPPB catalyses a step that precedes the step catalysed by ABCB1 [PMID 16333235, 20339970, 22464980]; AGT [PMID 11549694, 12088862, 16333235, 19371736, 20175999, 20339970 and 2 more]; CALY [PMID 16333235, 20339970, 30753204]; KCNJ5 [PMID 16333235, 20339970, 22798349]; NPPA [PMID 2434734, 2931268, 16333235, 20339970]; SLC22A3 [PMID 16333235, 20339970, 20858707]; SLC29A4 [PMID 16333235, 20339970, 20858707]; SLC6A2 [PMID 11458707, 16333235, 20339970, 30776375]; SLC6A3 [PMID 16333235, 17250655, 20339970].
NPPB changes the state of ADRA1A [PMID 8183249, 16333235, 20030735, 20339970]; ADRA1B [PMID 9614205, 16333235, 20030735, 20339970]; ADRA1D [PMID 8183249, 15493479, 16333235, 20030735, 20339970]; ADRA2A [PMID 10742289, 16333235, 20030735, 20339970]; ADRA2B [PMID 16333235, 20030735, 20339970]; ADRA2C [PMID 16333235, 20030735, 20339970]; ADRB1 [PMID 8096834, 10344530, 14730417, 16333235, 17200720, 20339970]; ADRB2 [PMID 10344530, 14730417, 16333235, 20339970, 24929186]; ADRB3 [PMID 1682311, 7815362, 14730417, 16333235, 20339970]; CCL5 [PMID 16333235, 16782692, 20339970]; CXCL8 [PMID 16333235, 20339970]; DRD2 [PMID 16333235, 20339970]; F3 [PMID 16333235, 20339970, 23114885]; ICAM1 [PMID 16333235, 20339970, 23114885]; NFKB1 [PMID 16333235, 16782692, 20339970, 23114885]; NR3C1 [PMID 11861974, 15774500, 16333235, 20339970]; NR3C2 [PMID 15362971, 15761029, 16333235, 17105867, 20339970, 22074142 and 2 more]; PTK2 [PMID 16333235, 17136323, 20339970]; REL [PMID 16333235, 20339970, 23114885]; RELA [PMID 16333235, 16782692, 20339970, 23114885]; SLC18A2 [PMID 7912402, 16333235, 20339970]; SLC6A2 [PMID 11082428, 16333235, 20339970]; SOD2 [PMID 16333235, 20339970, 23114885]; TSG101 [PMID 16333235, 20339970, 22798426].
NPPB controls production of (R)-noradrenaline [PMID 16333235, 20339970]; aldosterone [PMID 16333235, 20339970].
NPPB has its expression controlled by EDN1; F2; IGF2; MYH7; NOG [PMID 27188386]; NR1I2 [PMID 21127053].
NPPB is affected by 1,10-phenanthroline [PMID 19502547]; 12-HETE [PMID 25600587]; 4,4'-sulfonyldiphenol [PMID 25912373, 33476716, 37611474]; Copper [PMID 19747488, 24690739]; Docetaxel [PMID 11454849]; EC 3.4.15.1 (peptidyl-dipeptidase A) inhibitor [PMID 21697605]; N(alpha)-methyl-L-tryptophan [PMID 31054353]; Pentoxifylline [PMID 14970111]; Resveratrol [PMID 23557933]; Silver [PMID 27131904, 28959546]; Temocapril hydrochloride [PMID 21378469]; Verapamil [PMID 28942281]; acetylsalicylic acid [PMID 21378469]; aflatoxin B1 [PMID 27153756]; all-trans-retinoic acid [PMID 20098333, 21934132]; angiotensin receptor antagonist [PMID 21697605]; aspartame [PMID 31655124]; atenolol [PMID 18192850]; benzo[a]pyrene [PMID 19889059, 21383588, 22316170, 27901495]; beta-naphthoflavone [PMID 32858204]; bis(2-ethylhexyl) phthalate [PMID 31163220]; bisphenol A [PMID 25181051, 25912373, 29552716, 31601247, 31830493, 33476716 and 1 more]; bisphenol F [PMID 33476716, 34023961]; bosentan [PMID 29741611]; carvedilol [PMID 19367012, 19650993, 20413026, 21055277, 21378469].
NPPB is affected by chromium atom [PMID 21437242]; cisplatin [PMID 27392435]; cobalt dichloride [PMID 19502547]; cobalt(2+) sulfate [PMID 19502547]; copper(II) sulfate [PMID 19549813]; crocidolite asbestos [PMID 29523930]; cyclophosphamide [PMID 17562616, 18548196, 18999883]; cyclosporin A [PMID 27989131]; cytarabine [PMID 16151589, 21198554]; daunorubicin [PMID 11279304]; dehydroepiandrosterone [PMID 15364798]; dexamethasone [PMID 18414984]; diethylstilbestrol [PMID 36621641]; digoxin [PMID 16032632]; dinophysistoxin 1 [PMID 21853993, 28939011]; dioxygen [PMID 17193925, 19502547, 19542490, 24492474, 25281567]; dipyridamole [PMID 18037770]; disulfiram [PMID 24690739]; dorsomorphin [PMID 27188386]; doxazosin [PMID 18551024]; doxorubicin [PMID 11466716, 11724646, 14745153, 16770644, 26036690, 26721193 and 10 more]; ethanol [PMID 31059573]; fulvestrant [PMID 31601247, 32415908]; idarubicin [PMID 16151589]; isoprenaline [PMID 9043801, 11804996, 25045214, 27890915, 28816235, 31009642 and 4 more].
NPPB is affected by ivermectin [PMID 28942281]; melphalan [PMID 18548196]; mercury dibromide [PMID 26272509, 27188386]; methotrexate [PMID 24449571]; methylmercury chloride [PMID 28001369, 34089799, 34328791]; mono(2-ethylhexyl) phthalate [PMID 36695872]; nebivolol [PMID 18192850]; nickel sulfate [PMID 22714537]; nitroprusside [PMID 20339970]; p-chloromercuribenzoic acid [PMID 26272509]; perfluorooctane-1-sulfonic acid [PMID 22237054, 27153767]; phenylmercury acetate [PMID 26272509, 27188386]; pioglitazone [PMID 30031879]; potassium chromate [PMID 22714537]; prostaglandin E1 [PMID 16084762]; rifampicin [PMID 21127053]; rotenone [PMID 19542490]; sildenafil citrate [PMID 19179780]; silicon dioxide [PMID 25895662]; sodium arsenite [PMID 34032870, 36209798, 37682722]; spironolactone [PMID 11300427, 21378469]; sunitinib [PMID 31533062]; telmisartan [PMID 16671338, 18712048]; tert-butyl hydroperoxide [PMID 15336504]; thalidomide [PMID 18414984].
NPPB is affected by trichostatin A [PMID 24935251, 26272509, 27188386]; triclosan [PMID 30510588]; valproic acid [PMID 23179753, 24383497, 25979313, 26272509, 27188386, 28001369 and 1 more]; valsartan [PMID 12417542, 16247790]; vorinostat [PMID 27188386].